L-methionine biosynthesis via salvage pathway in Aeromonas hydrophila subsp. hydrophila (strain ATCC 7966 / DSM 30187 / BCRC 13018 / CCUG 14551 / JCM 1027 / KCTC 2358 / NCIMB 9240 / NCTC 8049)

Class: Amino-acid biosynthesis

Sub-pathway: S-methyl-5-thio-alpha-D-ribose 1-phosphate from S-methyl-5'-thioadenosine (hydrolase route)
Step 1 of 2: 5'-methylthioadenosine/S-adenosylhomocysteine nucleosidase, gene mtnN (AHA_1706), UniProt A0KIZ1, EC 3.2.2.9
  S-adenosyl-L-homocysteine + H2O = S-(5-deoxy-D-ribos-5-yl)-L-homocysteine + adenine [RHEA:17805]
  S-methyl-5'-thioadenosine + H2O = 5-(methylsulfanyl)-D-ribose + adenine [RHEA:13617]
  5'-deoxyadenosine + H2O => 5-deoxy-D-ribose + adenine [RHEA:29859]
  Evidence for the pathway: by sequence model
